# cell division cycle 20-like protein 1, cofactor of APC complex
KEGG ortholog K03364
Symbol: CDH1, FZR1

## Pathways
Cell cycle (map04110)
Cell cycle - yeast (map04111)
Ubiquitin mediated proteolysis (map04120)
Progesterone-mediated oocyte maturation (map04914)

## Diseases
Early infantile epileptic encephalopathy (H00606)

## Functional classification
KEGG Orthology (KO) > Brite Hierarchies > Protein families: genetic information processing > Ubiquitin system
Ubiquitin system > Ubiquitin ligases (E3) > Multi subunit type E3 > APC/C > Target recognizing subunit

## Genes in model organisms
Homo sapiens (human): FZR1
Mus musculus (house mouse): Fzr1
Drosophila melanogaster (fruit fly): fzr2, fzr
Caenorhabditis elegans (nematode): fzr-1
Saccharomyces cerevisiae (budding yeast): CDH1
Arabidopsis thaliana (thale cress): CCS52A2, FZR2, FZR3
Rattus norvegicus (rat): Fzr1
Danio rerio (zebrafish): fzr1b, fzr1a
Schizosaccharomyces pombe (fission yeast): mfr1, srw1
Oryza sativa japonica (Japanese rice): 4326397, 4331448

## References
Huang JN et al. Activity of the APC(Cdh1) form of the anaphase-promoting complex persists until S phase and prevents the premature expression of Cdc20p. J Cell Biol 154:85-94 (2001) doi:10.1083/jcb.200102007
Huang X et al. Deubiquitinase USP37 is activated by CDK2 to antagonize APC(CDH1) and promote S phase entry. Mol Cell 42:511-23 (2011) doi:10.1016/j.molcel.2011.03.027
